Water Pollutants, Chemical
Sinotaia quadrata, Comparative Toxicogenomics Database, MeSH D014874

Effects on cell and tissue processes:
- Water Pollutants, Chemical results in decreased glutathione biosynthetic process, in Gills (PMID 17881034)
- Water Pollutants, Chemical results in decreased glutathione biosynthetic process, in Gastrointestinal Tract (PMID 17881034)
- Water Pollutants, Chemical results in increased glutathione transferase activity, in Gills (PMID 17881034)
- Water Pollutants, Chemical results in increased glutathione transferase activity, in Gastrointestinal Tract (PMID 17881034)
